Pathway: Amine and polyamine biosynthesis
Organism: Thermococcus kodakarensis (strain ATCC BAA-918 / JCM 12380 / KOD1) (Pyrococcus kodakaraensis (strain KOD1))

Class: Amine and polyamine biosynthesis

Member: N(4)-bis(aminopropyl)spermidine synthase, gene bpsA (TK1691), UniProt Q5JIZ3, EC 2.5.1.128
  2 S-adenosyl 3-(methylsulfanyl)propylamine + spermidine = N(4)-bis(aminopropyl)spermidine + 2 S-methyl-5'-thioadenosine + 2 H(+) [RHEA:44132] PMID:24610711
  Location: Cytoplasm
  Function: Involved in the biosynthesis of branched-chain polyamines, which support the growth of thermophiles under high-temperature conditions. Catalyzes the sequential condensation of spermidine with the aminopropyl groups of decarboxylated S-adenosylmethionines to produce N(4)-bis(aminopropyl)spermidine via N(4)-aminopropylspermidine. Can also use spermine to produce N(4)-aminopropylspermine.
  Evidence for the pathway: experimental (PMID:24610711)
